Curated chemical-gene interactions, Comparative Toxicogenomics Database
Organism: Mus musculus

The compound affects the expression of mRNA:
- Acsm1, Ces1g, Ephx1, Gstm1, Ikbkg, Itih1, Pls1, Snhg11, Ttc39a, Ugdh (PMID 17114358)

The compound results in increased expression of mRNA:
- Acsm1, Ces1g, Ephx1, Nqo1 (PMID 17311802)

The compound results in increased activity of protein:
- Nfe2l2 (PMID 30114225)
- Nr1i3 (PMID 30203046)

The compound results in decreased activity of protein:
- Stat5b (PMID 30114225)

Compound: 1,5-naphthalenediamine (MeSH C034086)
